MNXR202464: ferulate acetate-lyase (vanillin-forming)

Reaction: acetate + vanillin = (E)-ferulate + H2O
Mass and charge balanced.
Compounds:
- acetate (MNXM26; chebi:30089), C2H3O2, charge -1, SMILES CC(=O)[O-]
- vanillin (MNXM754; chebi:18346), C8H8O3, charge 0, SMILES COC1=CC(C=O)=CC=C1O
- (E)-ferulate (MNXM573; chebi:29749), C10H9O4, charge -1, SMILES COC1=CC(/C=C/C(=O)[O-])=CC=C1O
- H2O (WATER; mnx:WATER), H2O, charge 0, SMILES [H]O[H]
EC numbers: 4.1.2.65 (ferulate hydratase/lyase)

The same reaction in each source database:
- KEGG R13324 (ferulate acetate-lyase (vanillin-forming)): Ferulate + H2O <=> 4-Hydroxy-3-methoxy-benzaldehyde + Acetate
- Rhea 76491: (E)-ferulate + H2O = vanillin + acetate
